SZT2 (Homo sapiens): relations recorded in Comparative Toxicogenomics Database
Gene-to-gene relations here were derived automatically, often by joining two papers through a shared chemical. They need not mean that one gene acts on the other.

SZT2 has its state changed by AQP7 [PMID 11972053, 32406909]; AQP9 [PMID 11972053, 19341753, 32406909]; AS3MT [PMID 28537708, 32406909]; CTSL [PMID 23968587, 32406909]; GSTO1 [PMID 16930657, 32406909]; PNP [PMID 12928150, 19248796, 32406909]; SLCO1B1 [PMID 16479312, 32406909].
SZT2 is affected by 2,2',4,4'-Tetrabromodiphenyl ether [PMID 31675489]; 2,4,6-tribromophenol [PMID 31675489]; 2,4-dibromophenyl 2,4,6-tribromophenyl ether [PMID 31675489]; 3,3',5,5'-tetrabromobisphenol A [PMID 31675489]; FR900359 [PMID 37730182]; acrylamide [PMID 32763439]; aflatoxin B1 [PMID 30157460]; aristolochic acid A [PMID 33212167]; arsenite(3-) [PMID 32406909]; atrazine [PMID 22378314]; bisphenol A [PMID 31601247, 31675489]; caffeine [PMID 35688186]; cyclosporin A [PMID 27989131]; decabromodiphenyl ether [PMID 31675489]; dicrotophos [PMID 28302478]; doxorubicin [PMID 29803840]; fulvestrant [PMID 31601247]; gold molecular entity [PMID 34973136]; ozone [PMID 35430440]; sodium arsenite [PMID 29301061].
SZT2 is in a complex with G3BP1.